Organism: Mycobacterium sp. (strain JLS)

Sub-pathway: isopentenyl diphosphate from 1-deoxy-D-xylulose 5-phosphate
Step 6 of 6: 4-hydroxy-3-methylbut-2-enyl diphosphate reductase, gene ispH (Mjls_4336), UniProt A3Q4N0, EC 1.17.7.4
  isopentenyl diphosphate + 2 oxidized [2Fe-2S]-[ferredoxin] + H2O = (2E)-4-hydroxy-3-methylbut-2-enyl diphosphate + 2 reduced [2Fe-2S]-[ferredoxin] + 2 H(+) [RHEA:24488]
  dimethylallyl diphosphate + 2 oxidized [2Fe-2S]-[ferredoxin] + H2O = (2E)-4-hydroxy-3-methylbut-2-enyl diphosphate + 2 reduced [2Fe-2S]-[ferredoxin] + 2 H(+) [RHEA:24825]
  Cofactors: [4Fe-4S] cluster
  Evidence for the pathway: by sequence model

Pathway: isopentenyl diphosphate biosynthesis via DXP pathway (isoprenoid biosynthesis) in Mycobacterium sp. (strain JLS).
